Curated chemical-gene interactions, Comparative Toxicogenomics Database
Organism: Rattus norvegicus

Effects on cell and tissue processes:
- the compound inhibits the reaction [EDN1 protein results in increased positive regulation of systemic arterial blood pressure], in Cardiovascular System (PMID 10669576)

Compound: CGS 31447 (MeSH C113055)
